Complex: Kcna1-Kcna2-Kcna6 complex
Organism: Rattus norvegicus
Source: CORUM 5.0

Subunits:
1. Kcna1
2. Kcna2
3. Kcna6